Organism: Streptococcus pyogenes serotype M1

Sub-pathway: sn-glycerol 3-phosphate from glycerol
Step 1 of 1: Glycerol kinase, gene glpK (SPy_1684), UniProt Q99YI7, EC 2.7.1.30
  glycerol + ATP = sn-glycerol 3-phosphate + ADP + H(+) [RHEA:21644]
  Regulation: Activated by phosphorylation and inhibited by fructose 1,6-bisphosphate (FBP).
  Evidence for the pathway: by sequence model

Pathway: glycerol degradation via glycerol kinase pathway (polyol metabolism) in Streptococcus pyogenes serotype M1.
